Possible Homo sapiens genes, matched automatically to the figure's text: ATM, MDM2, BID

Caption: ATM controls cellular survival in response to DNA damage through multiple pathways. DNA damage activates apoptosis in a p53-dependent manner in some cell types such as lymphocytes. p53 is activated by parallel pathways controlled by the Mre11 complex and ATM (black arrows) or DNA-PK and Chk2 (red arrows). The Mre11 complex is required for ATM activation and plays downstream roles mediating access to targets such as BID. Chk2 can act independently of ATM and may be a target of DNA-PK that is required for ATM-independent p53-dependent apoptosis. MDM2 phosphorylation by ATM is required for p53 stability and activity. ATM is also required for the Chk1 sensitized cell death pathway. ATM phosphorylates p53-induced protein with a death domain (PIDD) when Chk1 is inhibited favoring RIP associated Ich-1/CED homologous protein with death domain (RAIDD) binding that promotes caspase 2 activation and cell death. Murine alleles or small molecules (Chk1 or DNA-PKcs inhibitors) that affect these pathways are noted in italics. ATM targets are indicated with a red P.
Paper: The ATM signaling network in development and disease. Travis H. Stracker, et al. Front Genet. 2013;4:37. PMC3607076, F3
Pathway figure: ATM controls cellular survival in response to DNA damage through multiple pathways
